UTP20 (UTP20, small subunit (SSU) processome component, homolog (yeast))
Signalling relations curated in SPIKE. Organism: Homo sapiens.

- Interacts with: PPP1R26 (Y2H) [PMID 17145710]; IKBKG (Y2H) [PMID 14743216, 17145710]